Equation: gamma-L-glutamyl-[BtrI ACP] + H(+) = 4-aminobutanoyl-[BtrI ACP] + CO2
Left side:
- gamma-L-glutamyl-[BtrI ACP]: GENERIC:13742; reactive part O-[S-gamma-L-glutamylpantetheine-4'-phosphoryl]serine residue (CHEBI:137996)
- H(+) [hydron]: CHEBI:15378; formula H, charge 1; SMILES [H+]
Right side:
- 4-aminobutanoyl-[BtrI ACP]: GENERIC:13744; reactive part O-[S-4-aminobutanoylpantetheine-4'-phosphoryl]serine residue (CHEBI:137997)
- CO2 [carbon dioxide]: CHEBI:16526; formula CO2, charge 0; SMILES O=C=O
Reaction SMILES (left to right): *N[C@@H](COP(=O)([O-])OCC(C)(C)[C@@H](O)C(=O)NCCC(=O)NCCSC(=O)CC[C@H]([NH3+])C(=O)[O-])C(*)=O.[H+]>>*N[C@@H](COP(=O)([O-])OCC(C)(C)[C@@H](O)C(=O)NCCC(=O)NCCSC(=O)CCC[NH3+])C(*)=O.O=C=O
Status: approved, chemically balanced.

Enzymes curated in Swiss-Prot (1 proteins, 1 organisms):
- Niallia circulans (Bacillus circulans): btrK (Q2L4H3; experimental; PMID:15975512)

Literature: PMID:15975512, PMID:17462573

Enzyme classification: EC 4.1.1.95, L-glutamyl-[BtrI acyl-carrier protein] decarboxylase
Cross-references: MetaCyc RXN-13214; KEGG R08907
Rhea entry RHEA:53956.
